MNXR112942: S-adenosylmethionine:iodide methyltransferase

Reaction: S-adenosyl-L-homocysteine + iodomethane = S-adenosyl-L-methionine + iodide
Mass and charge balanced.
EC numbers: 2.1.1.165 (methyl halide transferase)

The same reaction in each source database:
- KEGG R09523 (S-adenosylmethionine:iodide methyltransferase): S-Adenosyl-L-methionine + Iodide + H+ <=> S-Adenosyl-L-homocysteine + Methyl iodide
- MetaCyc RXN-11241: S-adenosyl-L-methionine + iodide => S-adenosyl-L-homocysteine + methyl iodide
- Rhea 27357: iodide + S-adenosyl-L-methionine = iodomethane + S-adenosyl-L-homocysteine
- ModelSEED rxn16364 (S-adenosylmethionine:iodide methyltransferase; AtHOL1; AtHOL2; AtHOL3; HARMLESS TO OZONE LAYER protein; HMT; MCT; R09523; S-adenosyl-L-methionine: halide ion methyltransferase; S-adenosyl-L-methionine:halide/bisulfide methyltransferase; SAM:halide ion methyltransferase; methyl chloride transferase; methyl halide transferase): S-Adenosyl-L-methionine + I- = S-Adenosyl-homocysteine + Methyl iodide
